MIBiG BGC0000130: pyrrolomycin A, pyrrolomycin B, pyrrolomycin C, pyrrolomycin D

Organism: Streptomyces vitaminophilus (NCBI taxon 76728)
Biosynthetic class: PKS
Locus: EF140901.1
Annotation: completeness unknown, quality questionable.

Compounds
- pyrrolomycin A: C4H2Cl2N2O2, 179.9493 Da; SMILES C1=C(C(=C(N1)Cl)Cl)[N+](=O)[O-]; bioactivity: antibacterial, antifungal
- pyrrolomycin B: C11H6Cl4N2O3, 353.9133 Da; SMILES C1=C(C=C(C(=C1Cl)O)CC2=C(C(=C(N2)Cl)Cl)[N+](=O)[O-])Cl; bioactivity: antibacterial, antifungal; database ids pubchem:133274
- pyrrolomycin C: C11H5Cl4NO2, 322.9074 Da; SMILES OC1=C(C=C(Cl)C=C1Cl)C(=O)C1=CC(Cl)=C(Cl)N1; bioactivity: antibacterial, antifungal; database ids npatlas:NPA09712
- pyrrolomycin D: C11H4Cl5NO2, 356.8685 Da; SMILES C1=C(C=C(C(=C1Cl)O)C(=O)C2=C(C(=C(N2)Cl)Cl)Cl)Cl; bioactivity: antibacterial, antifungal; database ids pubchem:133780

Genes, in cluster order
- ABO15837.1: formate dehydrogenase
- pyr2 (ABO15838.1): FAD-dependent monooxygenase. predicted role: biosynthetic, additional
- pyr3 (ABO15839.1): TetR family regulator. predicted role: regulatory
- pyr4 (ABO15840.1): 2-oxoglutarate ferredoxin oxidoreductase alpha subunit
- pyr5 (ABO15841.1): 2-oxoglutarate ferredoxin oxidoreductase beta subunit. predicted role: biosynthetic, additional; domains TPP_enzyme_C
- pyr6 (ABO15842.1): membrane antiporter. predicted role: transport
- pyr7 (ABO15843.1): acyl-CoA dehydrogenase. predicted role: biosynthetic, additional; domains Acyl-CoA_dh_N, Acyl-CoA_dh_M, Acyl-CoA_dh_1
- pyr8 (ABO15844.1): amino acid adenyltransferase. predicted role: biosynthetic, additional; domain order AMP-binding
- pyr9 (ABO15845.1): flavin reductase. predicted role: biosynthetic, additional
- pyr10 (ABO15846.1): acyl-carrier protein. predicted role: biosynthetic, additional; domain order ACP
- pyr11 (ABO15847.1): halogenase. predicted role: biosynthetic, additional
- pyr12 (ABO15848.1): hypothetical membrane protein. predicted role: other
- pyr13 (ABO15849.1): oxidoreductase. predicted role: biosynthetic, additional
- pyr14 (ABO15850.1): hypothetical protein
- pyr15 (ABO15851.1): oxidoreductase. predicted role: biosynthetic, additional; domain order PKS_KR
- pyr16 (ABO15852.1): halogenase. predicted role: biosynthetic, additional; domains Trp_halogenase
- pyr17 (ABO15853.1): halogenase. predicted role: biosynthetic, additional; domains Trp_halogenase
- pyr18 (ABO15854.1): assimilatory nitrate reductase catalytic subunit. predicted role: biosynthetic, additional
- pyr19 (ABO15855.1): assimilatory nitrate reductase electron transfer subunit. predicted role: biosynthetic, additional; domains Pyr_redox_2
- pyr20 (ABO15856.1): cytochrome P450. predicted role: biosynthetic, additional; domains p450
- pyr21 (ABO15857.1): monooxygenase
- pyr22 (ABO15858.1): methyl transferase. predicted role: biosynthetic, additional
- pyr23 (ABO15859.1): putative membrane protein
- pyr24 (ABO15860.1): polyketide synthase. predicted role: biosynthetic; domain order PKS_KS(Hybrid-KS) - PKS_AT - PKS_DH - PKS_KR - PKS_PP - TD
- pyr25 (ABO15861.1): polyketide synthase. predicted role: biosynthetic; domain order PKS_KS(Hybrid-KS) - PKS_AT - PKS_PP - PKS_KS(Hybrid-KS) - PKS_PP
- pyr26 (ABO15862.1): thioesterase. predicted role: biosynthetic, additional; domain order Thioesterase
- pyr27 (ABO15863.1): TetR family regulator. predicted role: regulatory
- pyr28 (ABO15864.1): proline carrier protein. predicted role: biosynthetic, additional; domain order PP-binding
- pyr29 (ABO15865.1): halogenase. predicted role: biosynthetic, additional; domains Pyr_redox_2, Trp_halogenase
- pyr30 (ABO15866.1): 4'-phosphopantetheinyl transferase. predicted role: biosynthetic, additional; domain order ACPS
- pyr31 (ABO15867.1): acyl-CoA dehydrogenase. predicted role: biosynthetic, additional; domains Acyl-CoA_dh_1
- ABO15868.1: homogentisate 1,2-dioxygenase
- ABO15869.1: GntR-family regulator. predicted role: regulatory
- ABO15870.1: acyl-CoA dehydrogenase. predicted role: biosynthetic, additional; domains Acyl-CoA_dh_N, Acyl-CoA_dh_M, Acyl-CoA_dh_1
- ABO15871.1: L-carnitine dehydratase. predicted role: biosynthetic, additional

References: PMID 17158935